EC 6.3.2.10: UDP-N-acetylmuramoyl-tripeptide-D-alanyl-D-alanine ligase (BRENDA)
Reaction: ATP + UDP-N-acetylmuramoyl-L-alanyl-gamma-D-glutamyl-L-lysine + D-alanyl-D-alanine = ADP + phosphate + UDP-N-acetylmuramoyl-L-alanyl-gamma-D-glutamyl-L-lysyl-D-alanyl-D-alanine
Class: Ligases > Forming carbon-nitrogen bonds > Acid—amino-acid ligases (peptide synthases)
Synonyms: More, UDP-N-acetylmuramoyl-L-alanyl-D-glutamyl-L-lysyl-D-alanyl-D-alanine synthetase, Synthetase, uridine diphosphoacetylmuramoylpentapeptide, Uridine diphosphoacetylmuramoylpentapeptide synthetase, UDPacetylmuramoylpentapeptide synthetase, D-Ala-D-Ala-adding enzyme, UDP-N-acetylmuramoylalanyl-D-glutamyl-lysine-D-alanyl-D-alanine ligase, MurF, MurF1, ATP-dependent UDP-N-acetylmuramoyl-tripeptide-D-alanyl-D-alanine ligase, AbMurF
BRENDA pathways: peptidoglycan biosynthesis
KEGG pathways: Lysine biosynthesis; Peptidoglycan biosynthesis
MetaCyc pathways: UDP-N-acetylmuramoyl-pentapeptide biosynthesis I (meso-diaminopimelate containing); UDP-N-acetylmuramoyl-pentapeptide biosynthesis II (lysine-containing); UDP-N-acetylmuramoyl-pentapeptide biosynthesis III (meso-diaminopimelate containing)

Oppenheim, B.; Patchornik, A. Formation of D-alanyl-D-alanine and D-alanine from UDPMurNAc-L-Ala-D-isoGlu-L-Lys-D-Ala-D-Ala by extracts of Staphylococcus aureus and Streptococcus faecalis (1974), FEBS Lett., 48, 172-175.
Organisms: Enterococcus faecalis, Staphylococcus aureus
Natural substrates and products: ATP + UDP-N-acetylmuramoyl-L-Ala-D-Glu-L-Lys + D-Ala-D-Ala -> ? [Staphylococcus aureus, Enterococcus faecalis]
Substrates and products: ATP + UDP-N-acetylmuramoyl-L-Ala-D-Glu-L-Lys + D-Ala-D-Ala -> ADP + phosphate + UDP-N-acetylmuramoyl-L-Ala-D-Glu-L-Lys-D-Ala-D-Ala (r) [Staphylococcus aureus, Enterococcus faecalis]

Linnett, P.E.; Tipper, D.J. Cell wall polymers of Bacillus sphaericus: activities of enzymes involved in peptidoglycan precursor synthesis during sporulation (1974), J. Bacteriol., 120, 342-354.
Organisms: Lysinibacillus sphaericus, Lysinibacillus sphaericus 9602
Protein: 9602 [Lysinibacillus sphaericus, Lysinibacillus sphaericus 9602]
Substrates and products: ATP + UDP-N-acetylmuramoyl-L-Ala-D-Glu-L-Lys + D-Ala-D-Ala -> ADP + phosphate + UDP-N-acetylmuramoyl-L-Ala-D-Glu-L-Lys-D-Ala-D-Ala [Lysinibacillus sphaericus, Lysinibacillus sphaericus 9602]
Source tissue: sporulating cell [Lysinibacillus sphaericus]; vegetative [Lysinibacillus sphaericus]

Parquet, C.; Flouret, B.; Mengin-Lecreulx, D.; van Heijenoort, J. Nucleotide sequence of the murF gene encoding the UDP-MurNAc-pentapeptide synthetase of Escherichia coli (1989), Nucleic Acids Res., 17, 5379.
Organisms: Escherichia coli
Substrates and products: ATP + UDP-N-acetylmuramoyl-L-Ala-D-Glu-L-Lys + D-Ala-D-Ala -> ADP + phosphate + UDP-N-acetylmuramoyl-L-Ala-D-Glu-L-Lys-D-Ala-D-Ala
Subunits: x * 4792, nucleotide sequence

Walsh, C.T. Enzymes in the D-alanine branch of bacterial cell wall peptidoglycan assembly (1989), J. Biol. Chem., 264, 2393-2396.
Organisms: Escherichia coli
Substrates and products: ATP + UDP-N-acetylmuramoyl-L-Ala-D-Glu-L-Lys + D-Ala-D-Ala -> ADP + phosphate + UDP-N-acetylmuramoyl-L-Ala-D-Glu-L-Lys-D-Ala-D-Ala; ATP + UDP-N-acetylmuramoyl-L-Ala-D-Glu-L-Lys + fluoro-D-Ala-fluoro-D-Ala -> ADP + phosphate + UDP-N-acetylmuramoyl-L-Ala-D-Glu-L-Lys-fluoro-D-Ala-fluoro-D-Ala

Yan, Y.; Munshi, S.; Li, Y.; Pryor, K.A.; Marsilio, F.; Leiting, B. Crystallization and preliminary X-ray analysis of the Escherichia coli UDP-MurNAc-tripeptide D-alanyl-D-alanine-adding enzyme (MurF) (1999), Acta Crystallogr. Sect. D, 55, 2033-2034.
Organisms: Escherichia coli, Escherichia coli K37
Protein: murF (P11880) [Escherichia coli, Escherichia coli K37]
Natural substrates and products: ATP + UDP-N-acetylmuramoyl-L-Ala-D-Glu-L-Lys + D-Ala-D-Ala -> ADP + phosphate + UDP-N-acetylmuramoyl-L-Ala-D-Glu-L-Lys-D-Ala-D-Ala (enzyme is part of the bacterial peptidoglycan forming group of enzymes) [Escherichia coli, Escherichia coli K37]
Substrates and products: ATP + UDP-N-acetylmuramoyl-L-Ala-D-Glu-L-Lys + D-Ala-D-Ala -> ADP + phosphate + UDP-N-acetylmuramoyl-L-Ala-D-Glu-L-Lys-D-Ala-D-Ala [Escherichia coli, Escherichia coli K37]
Cofactors: ATP [Escherichia coli]
Localisation: cytosol [Escherichia coli]
Crystal structure: hanging-drop vapour diffusion method, purified recombinant enzyme 12.2 mg/ml, in 10 mM Tris-HCl, pH 7.4, 10 mM DTT, plus equal volume of reservoir solution: 0.1 M Bis-Tris propane buffer, pH 9.4, 18% PEG 8000, 0.12 M MgSO4, 10% glycerol, about 20 days, X-ray diffraction structure determination at 2.8 A resolution, and analysis [Escherichia coli]
Cloning: expression in strain BL21(DE3) [Escherichia coli]
Purification: recombinant from strain BL21(DE3) [Escherichia coli]
Application: pharmacology (attractive target for development of antibacterial agents) [Escherichia coli]
Names used: D-Ala-D-Ala-adding enzyme [Escherichia coli]; MurF [Escherichia coli]; Synthetase, uridine diphosphoacetylmuramoylpentapeptide [Escherichia coli]; UDP-N-acetylmuramoyl-L-alanyl-D-glutamyl-L-lysyl-D-alanyl-D-alanine synthetase [Escherichia coli]; UDP-N-acetylmuramoylalanyl-D-glutamyl-lysine-D-alanyl-D-alanine ligase [Escherichia coli]; UDPacetylmuramoylpentapeptide synthetase [Escherichia coli]; Uridine diphosphoacetylmuramoylpentapeptide synthetase [Escherichia coli]

Eveland, S.S.; Pompliano, D.L.; Anderson, M.S. Conditionally lethal Escherichia coli murein mutants contain point defects that map to regions conserved among murein and folyl poly-g-glutamate ligases: identification of a ligase superfamily (1997), Biochemistry, 36, 6223-6229.
Organisms: Escherichia coli
Protein: murF (P11880) (murF (P11880): gene murF; murF (P11880): naturally occuring mutant murF2 allele, with A288T exchange)
Reaction and mechanism: ATP + UDP-N-acetylmuramoyl-L-alanyl-gamma-D-glutamyl-L-lysine + D-alanyl-D-alanine = ADP + phosphate + UDP-N-acetylmuramoyl-L-alanyl-gamma-D-glutamyl-L-lysyl-D-alanyl-D-alanine (ordered kinetic mechanism, E158 and H188 are critical for enzyme activity)
Natural substrates and products: ATP + UDP-N-acetylmuramoyl-L-Ala-D-Glu-L-Lys + D-Ala-D-Ala -> ADP + phosphate + UDP-N-acetylmuramoyl-L-Ala-D-Glu-L-Lys-D-Ala-D-Ala; ATP + UDP-N-acetylmuramoyl-L-Ala-D-Glu-L-Lys + D-Ala-D-Ala -> ADP + phosphate + UDP-N-acetylmuramoyl-L-Ala-D-Glu-L-Lys-D-Ala-D-Ala (part of bacterial peptidoglycan biosynthesis); the specific activity of the mutant enzyme is highly reduced compared to the wild-type murF
Substrates and products: ATP + UDP-N-acetylmuramoyl-L-Ala-D-Glu-L-Lys + D-Ala-D-Ala -> ADP + phosphate + UDP-N-acetylmuramoyl-L-Ala-D-Glu-L-Lys-D-Ala-D-Ala (formation of an acyl phosphate intermediate)
Cofactors: ATP
Specific activity: 0.04 µmol/min/mg (purified recombinant enzyme, 42°C); 0.04 µmol/min/mg (purified recombinant murF2 mutant, 42°C); 0.062 µmol/min/mg (purified recombinant enzyme, 30°C); 0.062 µmol/min/mg (purified recombinant murF2 mutant, 30°C); 11.2 µmol/min/mg (purified recombinant wild-type enzyme, 30°C); 13.9 µmol/min/mg (purified recombinant wild-type enzyme, 42°C)
Variants: A288T (naturally occuring murF2 allele, expressed as a fusion protein with glutathione S-transferase, is 181fold less catalytically active than the wild-type enzyme at 30°c and even more reduced at 42°C); E158A (site-directed mutagenesis, 4520fold reduced activity compared to the wild-type); E158D (site-directed mutagenesis, 246fold reduced activity compared to the wild-type); E158G (site-directed mutagenesis, over 451fold reduced activity compared to the wild-type); H188A (site-directed mutagenesis, 203fold reduced activity compared to the wild-type); H188D (site-directed mutagenesis, 2990fold reduced activity compared to the wild-type); H188G (site-directed mutagenesis, 214fold reduced activity compared to the wild-type); H188N (site-directed mutagenesis, 1860fold reduced activity compared to the wild-type)
Cloning: expression of naturally occuring mutant allele murF2 with A288T mutation as glutathione S-transferase fusion protein; expression of point mutants, expression of wild-type and naturally occuring mutant allele murF2 with A288T mutation as glutathione S-transferase fusion proteins
Names used: D-Ala-D-Ala-adding enzyme; member of ligase superfamily; Synthetase, uridine diphosphoacetylmuramoylpentapeptide; UDP-N-acetylmuramoyl-L-alanyl-D-glutamyl-L-lysyl-D-alanyl-D-alanine synthetase; UDP-N-acetylmuramoylalanyl-D-glutamyl-lysine-D-alanyl-D-alanine ligase; UDPacetylmuramoylpentapeptide synthetase; Uridine diphosphoacetylmuramoylpentapeptide synthetase

Dementin, S.; Bouhss, A.; Auger, G.; Parquet, C.; Mengin-Lecreulx, D.; Dideberg, O.; van Heijenoort, J.; Blanot, D. Evidence of a functional requirement for a carbamoylated lysine residue in MurD, MurE and MurF synthetases as established by chemical rescue experiments (2001), Eur. J. Biochem., 268, 5800-5807.
Organisms: Escherichia coli
Natural substrates and products: ATP + UDP-N-acetylmuramoyl-L-Ala-D-Glu-L-Lys + D-Ala-D-Ala -> ADP + phosphate + UDP-N-acetylmuramoyl-L-Ala-D-Glu-L-Lys-D-Ala-D-Ala
Cofactors: ATP
Metals and ions: Mg2+ (required)
Activators (+): acetate (activation of mutant K202A); Butyrate (activation of mutant K202A); ethylamine (slight activation of mutant K202A); formate (slight activation of mutant K202A); propionate (strong activation of mutant K202A); Propylamine (slight activation of mutant K202A)
Inhibitors (-): acetate (inhibition of wild-type enzyme); Butylamine (inhibition of wild-type and mutant K202A; inhibition of wild-type enzyme); Butyrate (slight inhibition of wild-type enzyme); ethylamine (inhibition of wild-type enzyme); formate (inhibition of wild-type enzyme); methylamine (inhibition of wild-type enzyme); propionate (inhibition of wild-type enzyme); Propylamine (inhibition of wild-type enzyme)
Specific activity: 0.006 µmol/min/mg (purified recombinant mutant K202A, in presence of butylamine); 0.016 µmol/min/mg (purified recombinant mutant K202A); 0.032 µmol/min/mg (purified recombinant mutant K202A, in presence of propylamine); 0.046 µmol/min/mg (purified recombinant mutant K202A, in presence of ethylamine); 0.052 µmol/min/mg (purified recombinant mutant K202A, in presence of formate); 0.437 µmol/min/mg (purified recombinant mutant K202A, in presence of butyrate); 0.511 µmol/min/mg (purified recombinant mutant K202A, in presence of acetate); 0.55 µmol/min/mg (purified recombinant wild-type enzyme, in presence of methylamine); 0.71 µmol/min/mg (purified recombinant wild-type enzyme, in presence of propylamine); 0.72 µmol/min/mg (purified recombinant wild-type enzyme, in presence of butylamine); 0.76 µmol/min/mg (purified recombinant wild-type enzyme, in presence of propionate); 0.769 µmol/min/mg (purified recombinant mutant K202A, in presence of propionate); 0.8 µmol/min/mg (purified recombinant wild-type enzyme, in presence of ethylamine); 0.88 µmol/min/mg (purified recombinant wild-type enzyme, in presence of acetate); 0.93 µmol/min/mg (purified recombinant wild-type enzyme, in presence of formate); 1.24 µmol/min/mg (purified recombinant wild-type enzyme, in presence of butyrate); 1.27 µmol/min/mg (purified recombinant wild-type enzyme)
Variants: K202A (site-directed mutagenesis, exchange of highly conserved lysine residue leads to highly reduced activity, activity can be rescued best by addition of propionate or other short-chain carboxylic acids, but only in a small extent by amines)
pH optimum: 8.6 (assay at)
Temperature optimum: 37 °C (assay at)
Cloning: overexpression of wild-type and MurF mutant K202A as His-tagged enzymes in strain JM83
Purification: recombinant wild-type and mutant enzyme from strain JM83
Names used: D-Ala-D-Ala-adding enzyme; Synthetase, uridine diphosphoacetylmuramoylpentapeptide; UDP-N-acetylmuramoyl-L-alanyl-D-glutamyl-L-lysyl-D-alanyl-D-alanine synthetase; UDP-N-acetylmuramoylalanyl-D-glutamyl-lysine-D-alanyl-D-alanine ligase; UDPacetylmuramoylpentapeptide synthetase; Uridine diphosphoacetylmuramoylpentapeptide synthetase

Serina, S.; Radice, F.; Maffioli, S.; Donadio, S.; Sosio, M. Glycopeptide resistance determinants from the teicoplanin producer Actinoplanes teichomyceticus (2004), FEMS Microbiol. Lett., 240, 69-74.
Organisms: Actinoplanes teichomyceticus
Substrates and products: ATP + UDP-N-acetylmuramoyl-L-Ala-D-Glu-L-Lys + D-Ala-D-Ala -> ADP + phosphate + UDP-N-acetylmuramoyl-L-Ala-D-Glu-L-Lys-D-Ala-D-Ala; ATP + UDP-N-acetylmuramoyl-L-Ala-D-Glu-L-Lys + D-Ala-D-Lac -> ADP + phosphate + UDP-N-acetylmuramoyl-L-Ala-D-Glu-L-Lys-D-Ala-D-Lac
Cloning: expression in Escherichia coli or Streptomyces coelicolor
Names used: MurF1

Baum, E.Z.; Crespo-Carbone, S.M.; Abbanat, D.; Foleno, B.; Maden, A.; Goldschmidt, R.; Bush, K. Utility of muropeptide ligase for identification of inhibitors of the cell wall biosynthesis enzyme MurF (2006), Antimicrob. Agents Chemother., 50, 230-236.
Organisms: Escherichia coli
Natural substrates and products: ATP + UDP-N-acetylmuramoyl-L-alanyl-gamma-D-glutamyl-L-lysine + D-alanyl-D-alanine -> ADP + phosphate + UDP-N-acetylmuramoyl-L-alanyl-gamma-D-glutamyl-L-lysyl-D-alanyl-D-alanine (MurF catalyzes the last cytoplasmic step of bacterial cell wall synthesis)
Substrates and products: ATP + UDP-N-acetylmuramoyl-L-alanyl-gamma-D-glutamyl-diaminopimelic acid + D-alanyl-D-alanine -> ADP + phosphate + UDP-N-acetylmuramoyl-L-alanyl-gamma-D-glutamyl-diaminopimeloyl-D-alanyl-D-alanine; ATP + UDP-N-acetylmuramoyl-L-alanyl-gamma-D-glutamyl-L-lysine + D-alanyl-D-alanine -> ADP + phosphate + UDP-N-acetylmuramoyl-L-alanyl-gamma-D-glutamyl-L-lysyl-D-alanyl-D-alanine
Inhibitors (-): N-(3-aminopropyl)-4-(trifluoromethyl)-2-([4-[3-(trifluoromethyl)phenyl]-1,3-thiazol-2-yl]methyl)pyrimidine-5-carboxamide; N-(4-carbamimidoylphenyl)-4-(trifluoromethyl)-2-([4-[3-(trifluoromethyl)phenyl]-1,3-thiazol-2-yl]methyl)pyrimidine-5-carboxamide; N-[3-(cyclopentylamino)propyl]-2-[[4-(4-methylphenyl)-1,3-thiazol-2-yl]amino]-4-(trifluoromethyl)pyrimidine-5-carboxamide
IC50: 0.0025 mM for N-(4-carbamimidoylphenyl)-4-(trifluoromethyl)-2-([4-[3-(trifluoromethyl)phenyl]-1,3-thiazol-2-yl]methyl)pyrimidine-5-carboxamide; 0.0025 mM for N-[3-(cyclopentylamino)propyl]-2-[[4-(4-methylphenyl)-1,3-thiazol-2-yl]amino]-4-(trifluoromethyl)pyrimidine-5-carboxamide; 0.0075 mM for N-(3-aminopropyl)-4-(trifluoromethyl)-2-([4-[3-(trifluoromethyl)phenyl]-1,3-thiazol-2-yl]methyl)pyrimidine-5-carboxamide
Names used: MurF

Stamper, G.F.; Longenecker, K.L.; Fry, E.H.; Jakob, C.G.; Florjancic, A.S.; Gu, Y.G.; Anderson, D.D.; Cooper, C.S.; Zhang, T.; Clark, R.F.; Cia, Y.; Black-Schaefer, C.L.; Owen McCall, J.; Lerner, C.G.; Hajduk, P.J.; Beutel, B.A.; Stoll, V.S. Structure-based optimization of MurF inhibitors (2006), Chem. Biol. Drug Des., 67, 58-65.
Organisms: Streptococcus pneumoniae
Protein: murF (Q8DNV6)
Inhibitors (-): 2-chloro-N-(3-cyano-2-thienyl)-5-[(diethylamino)sulfonyl]benzamide; 2-chloro-N-(3-cyano-3,4,5,6-tetrahydro-2H-cyclopenta[b]thiophen-2-yl)-5-[(4-hydroxybutyl)sulfamoyl]benzamide; 2-chloro-N-(3-cyano-4,5,6,7-tetrahydro-1-benzothiophen-2-yl)-5-(piperidin-1-ylsulfonyl)benzamide; 2-chloro-N-[3-cyano-5-(2-pyridin-2-ylethyl)thiophen-2-yl]-5-(morpholin-4-ylsulfonyl)benzamide; 5-(aminosulfonyl)-2-chloro-N-(3-cyano-5,6-dihydro-4H-cyclopenta[b]thien-2-yl)benzamide; N-(5-bromo-3-cyano-2-thienyl)-2-chloro-5-[(diethylamino)sulfonyl]benzamide
IC50: 0.0025 mM for 2-chloro-N-(3-cyano-4,5,6,7-tetrahydro-1-benzothiophen-2-yl)-5-(piperidin-1-ylsulfonyl)benzamide; 0.006 mM for 2-chloro-N-[3-cyano-5-(2-pyridin-2-ylethyl)thiophen-2-yl]-5-(morpholin-4-ylsulfonyl)benzamide; 0.0126 mM for N-(5-bromo-3-cyano-2-thienyl)-2-chloro-5-[(diethylamino)sulfonyl]benzamide; 0.022 mM for 2-chloro-N-(3-cyano-3,4,5,6-tetrahydro-2H-cyclopenta[b]thiophen-2-yl)-5-[(4-hydroxybutyl)sulfamoyl]benzamide; 0.078 mM for 5-(aminosulfonyl)-2-chloro-N-(3-cyano-5,6-dihydro-4H-cyclopenta[b]thien-2-yl)benzamide; 0.151 mM for 2-chloro-N-(3-cyano-2-thienyl)-5-[(diethylamino)sulfonyl]benzamide
Crystal structure: crystals of MurF with bound inhibitor
Application: medicine (MurF is a potential target for antibacterial design because it is unique to bacteria and performs an essential non-redundant function in the bacterial cell)
Names used: MurF

Sobral, R.G.; Ludovice, A.M.; de Lencastre, H.; Tomasz, A. Role of murF in cell wall biosynthesis: isolation and characterization of a murF conditional mutant of Staphylococcus aureus (2006), J. Bacteriol., 188, 2543-2553.
Organisms: Staphylococcus aureus
Protein: construction of a conditional mutant
Natural substrates and products: ATP + UDP-N-acetylmuramoyl-L-alanyl-gamma-D-glutamyl-L-lysine + D-alanyl-D-alanine -> ADP + phosphate + UDP-N-acetylmuramoyl-L-alanyl-gamma-D-glutamyl-L-lysyl-D-alanyl-D-alanine (role of murF exceeds its primary function in peptidoglycan biosynthesis and may also be involved in the control of cell division)

Comess, K.M.; Schurdak, M.E.; Voorbach, M.J.; Coen, M.; Trumbull, J.D.; Yang, H.; Gao, L.; Tang, H.; Cheng, X.; Lerner, C.G.; McCall, J.O.; Burns, D.J.; Beutel, B.A. An ultraefficient affinity-based high-throughout screening process: application to bacterial cell wall biosynthesis enzyme MurF (2006), J. Biomol. Screen., 11, 743-754.
Organisms: Streptococcus pneumoniae
Inhibitors (-): 2,4-dichloro-N-(3-cyano-4,5,6,7-tetrahydro-1-benzothien-2-yl)-5-(morpholin-4-ylsulfonyl)benzamide; 2-(propylamino)ethyl 4-amino-3-propoxybenzoate; 2-chloro-N-(3-cyano-5,6-dihydro-4H-cyclopenta[b]thien-2-yl)-5-[(diethylamino)sulfonyl]benzamide; 2-thioxo-3-[4-(trifluoromethoxy)phenyl]-2,3-dihydroquinazolin-4(1H)-one
IC50: 0.001 mM for 2,4-dichloro-N-(3-cyano-4,5,6,7-tetrahydro-1-benzothien-2-yl)-5-(morpholin-4-ylsulfonyl)benzamide; 0.008 mM for 2-chloro-N-(3-cyano-5,6-dihydro-4H-cyclopenta[b]thien-2-yl)-5-[(diethylamino)sulfonyl]benzamide; 0.019 mM for 2-thioxo-3-[4-(trifluoromethoxy)phenyl]-2,3-dihydroquinazolin-4(1H)-one; 0.03 mM for 2-(propylamino)ethyl 4-amino-3-propoxybenzoate
Names used: MurF

Khedkar, S.A.; Malde, A.K.; Coutinho, E.C. Design of inhibitors of the MurF enzyme of Streptococcus pneumoniae using docking, 3D-QSAR, and de Novo design (2007), J. Chem. Inf. Model., 47, 1839-1846.
Organisms: Streptococcus pneumoniae
Protein: murF (Q8DNV6)
Inhibitors (-): 1,4-diaminoanthra-9,10-quinone (pIC50 predicted by comparative residue interaction analysis: 5.0, pIC50 predicted by comparative molecular field analysis:5.5); 1-(azepan-1-ylmethyl)-2-naphthol (pIC50 predicted by comparative residue interaction analysis: 5.7, pIC50 predicted by comparative molecular field analysis: 5.9); 1-(cyclohexylmethyl)piperazine (pIC50 predicted by comparative residue interaction analysis: 5.5, pIC50 predicted by comparative molecular field analysis: 6.2); 2,4-dichloro-N-(3-cyano-4,5,6,6a-tetrahydro-3aH-cyclopenta[b]thien-2-yl)-5-(morpholin-4-ylsulfonyl)benzamide; 2,4-dichloro-N-(3-cyano-4,5,6,6a-tetrahydro-3aH-cyclopenta[b]thien-2-yl)-5-[(diethylamino)sulfonyl]benzamide; 2,4-dichloro-N-(3-cyano-6-phenyl-4,5,6,7-tetrahydro-1-benzothiophen-2-yl)-5-[(2-methoxyethyl)(methyl)sulfamoyl]benzamide; 2,4-dichloro-N-[3-cyano-6-(4-hydroxyphenyl)-4,5,6,7-tetrahydro-1-benzothiophen-2-yl]-5-(diethylsulfamoyl)benzamide; 2,4-dichloro-N-[3-cyano-6-(4-hydroxyphenyl)-4,5,6,7-tetrahydro-1-benzothiophen-2-yl]-5-(morpholin-4-ylsulfonyl)benzamide; 2-(4-methylphenyl)pyrrolo[2,1-a]isoquinoline (pIC50 predicted by comparative residue interaction analysis: 5.1, pIC50 predicted by comparative molecular field analysis: 5.6); 2-([[2-chloro-5-(diethylsulfamoyl)phenyl]carbonyl]amino)-4,5,6,6a-tetrahydro-3aH-cyclopenta[b]thiophene-3-carboxamide; 2-bromo-N-(3-cyano-4,5,6,6a-tetrahydro-3aH-cyclopenta[b]thien-2-yl)-5-(morpholin-4-ylsulfonyl)benzamide; 2-chloro-N-(3-cyano-4,5,6,6a-tetrahydro-3aH-cyclopenta[b]thien-2-yl)-4-fluoro-5-(morpholin-4-ylsulfonyl)benzamide; 2-chloro-N-(3-cyano-4,5,6,6a-tetrahydro-3aH-cyclopenta[b]thien-2-yl)-5-(morpholin-4-ylsulfonyl)benzamide; 2-chloro-N-(3-cyano-4,5,6,6a-tetrahydro-3aH-cyclopenta[b]thien-2-yl)-5-[(diethylamino)sulfonyl]benzamide; 2-chloro-N-(3-cyano-4,5,6,6a-tetrahydro-3aH-cyclopenta[b]thien-2-yl)-5-[(methylamino)sulfonyl]benzamide; 2-chloro-N-(3-cyano-4,5,6,6a-tetrahydro-3aH-cyclopenta[b]thien-2-yl)-5-[[(3-hydroxypropyl)amino]sulfonyl]benzamide; 2-chloro-N-(3-cyano-4,5,6,6a-tetrahydro-3aH-cyclopenta[b]thiophen-2-yl)-4-(methylamino)-5-(morpholin-4-ylsulfonyl)benzamide; 2-chloro-N-(3-cyano-4,5,6,7-tetrahydro-1-benzothien-2-yl)-5-(morpholin-4-ylsulfonyl)benzamide; 2-chloro-N-(3-cyano-4,5,6,7-tetrahydro-1-benzothiophen-2-yl)-5-(diethylsulfamoyl)benzamide; 2-chloro-N-(3-cyano-5,6,7,8-tetrahydro-4H-cyclohepta[b]thiophen-2-yl)-5-(diethylsulfamoyl)benzamide; 2-chloro-N-(3-cyano-5,6,7,8-tetrahydro-4H-cyclohepta[b]thiophen-2-yl)-5-(morpholin-4-ylsulfonyl)benzamide; 2-chloro-N-[3-cyano-6-(4-hydroxyphenyl)-4,5,6,7-tetrahydro-1-benzothiophen-2-yl]-5-(diethylsulfamoyl)benzamide; 3-anilinocyclohex-2-en-1-one (pIC50 predicted by comparative residue interaction analysis: 5.2, pIC50 predicted by comparative molecular field analysis: 5.5); 3-imino-3,4-dihydroisoquinolin-1(2H)-one (pIC50 predicted by comparative residue interaction analysis: 5.2, pIC50 predicted by comparative molecular field analysis: 5.6); 4,6-dimethyl-1-[[(1E)-phenylmethylene]amino]pyridin-2(1H)-one (pIC50 predicted by comparative residue interaction analysis: 5.1, pIC50 predicted by comparative molecular field analysis: 4.6); 4-(4-methylpiperazin-1-yl)aniline (pIC50 predicted by comparative residue interaction analysis: 5.7, pIC50 predicted by comparative molecular field analysis: 6.1); 5-(anilinosulfonyl)-2-chloro-N-(3-cyano-4,5,6,6a-tetrahydro-3aH-cyclopenta[b]thien-2-yl)benzamide; 6-piperazin-1-yl-1H-benzo[de]isoquinoline-1,3(2H)-dione (pIC50 predicted by comparative residue interaction analysis: 5.4, pIC50 predicted by comparative molecular field analysis: 5.8); ethyl 2-([[2-chloro-5-(diethylsulfamoyl)phenyl]carbonyl]amino)-3-cyano-4,5,6,7-tetrahydro-1-benzothiophene-6-carboxylate; design of inhibitors of the MurF enzyme of Streptococcus pneumoniae using docking, 3D-QSAR, and de dovo design; N-(3-cyano-4,5,6,6a-tetrahydro-3aH-cyclopenta[b]thiophen-2-yl)-2-[[3-(dimethylamino)propyl]amino]-5-(morpholin-4-ylsulfonyl)benzamide
IC50: 0.000000022 mM for 2,4-dichloro-N-[3-cyano-6-(4-hydroxyphenyl)-4,5,6,7-tetrahydro-1-benzothiophen-2-yl]-5-(morpholin-4-ylsulfonyl)benzamide; 0.000000054 mM for 2-chloro-N-[3-cyano-6-(4-hydroxyphenyl)-4,5,6,7-tetrahydro-1-benzothiophen-2-yl]-5-(diethylsulfamoyl)benzamide; 0.000000068 mM for 2,4-dichloro-N-[3-cyano-6-(4-hydroxyphenyl)-4,5,6,7-tetrahydro-1-benzothiophen-2-yl]-5-(diethylsulfamoyl)benzamide; 0.000000071 mM for 2,4-dichloro-N-(3-cyano-6-phenyl-4,5,6,7-tetrahydro-1-benzothiophen-2-yl)-5-[(2-methoxyethyl)(methyl)sulfamoyl]benzamide; 0.000000302 mM for 2,4-dichloro-N-(3-cyano-4,5,6,6a-tetrahydro-3aH-cyclopenta[b]thien-2-yl)-5-(morpholin-4-ylsulfonyl)benzamide; 0.000001 mM for 2-chloro-N-(3-cyano-4,5,6,7-tetrahydro-1-benzothien-2-yl)-5-(morpholin-4-ylsulfonyl)benzamide; 0.00000141 mM for 2-chloro-N-(3-cyano-4,5,6,7-tetrahydro-1-benzothiophen-2-yl)-5-(diethylsulfamoyl)benzamide; 0.0000017 mM for 2-chloro-N-(3-cyano-4,5,6,7-tetrahydro-1-benzothien-2-yl)-5-(morpholin-4-ylsulfonyl)benzamide; 0.000003388 mM for 2-chloro-N-(3-cyano-5,6,7,8-tetrahydro-4H-cyclohepta[b]thiophen-2-yl)-5-(diethylsulfamoyl)benzamide; 0.000004169 mM for 2-chloro-N-(3-cyano-5,6,7,8-tetrahydro-4H-cyclohepta[b]thiophen-2-yl)-5-(morpholin-4-ylsulfonyl)benzamide; 0.00000417 mM for 2-bromo-N-(3-cyano-4,5,6,6a-tetrahydro-3aH-cyclopenta[b]thien-2-yl)-5-(morpholin-4-ylsulfonyl)benzamide; 0.0000052 mM for 2,4-dichloro-N-(3-cyano-4,5,6,6a-tetrahydro-3aH-cyclopenta[b]thien-2-yl)-5-[(diethylamino)sulfonyl]benzamide; 0.00000603 mM for ethyl 2-([[2-chloro-5-(diethylsulfamoyl)phenyl]carbonyl]amino)-3-cyano-4,5,6,7-tetrahydro-1-benzothiophene-6-carboxylate; 0.0000065 mM for 2-chloro-N-(3-cyano-4,5,6,6a-tetrahydro-3aH-cyclopenta[b]thien-2-yl)-4-fluoro-5-(morpholin-4-ylsulfonyl)benzamide; 0.0000079 mM for 2-chloro-N-(3-cyano-4,5,6,6a-tetrahydro-3aH-cyclopenta[b]thien-2-yl)-5-[(diethylamino)sulfonyl]benzamide; 0.0000079 mM for 2-chloro-N-(3-cyano-4,5,6,6a-tetrahydro-3aH-cyclopenta[b]thien-2-yl)-5-[[(3-hydroxypropyl)amino]sulfonyl]benzamide; 0.0000089 mM for 2-chloro-N-(3-cyano-4,5,6,6a-tetrahydro-3aH-cyclopenta[b]thien-2-yl)-5-(morpholin-4-ylsulfonyl)benzamide; 0.0000151 mM for 2-chloro-N-(3-cyano-4,5,6,6a-tetrahydro-3aH-cyclopenta[b]thien-2-yl)-5-[(methylamino)sulfonyl]benzamide; 0.0000257 mM for 5-(anilinosulfonyl)-2-chloro-N-(3-cyano-4,5,6,6a-tetrahydro-3aH-cyclopenta[b]thien-2-yl)benzamide; 0.0000617 mM for 2-chloro-N-(3-cyano-4,5,6,6a-tetrahydro-3aH-cyclopenta[b]thiophen-2-yl)-4-(methylamino)-5-(morpholin-4-ylsulfonyl)benzamide; 0.000066 mM for 2-([[2-chloro-5-(diethylsulfamoyl)phenyl]carbonyl]amino)-4,5,6,6a-tetrahydro-3aH-cyclopenta[b]thiophene-3-carboxamide; 0.000074 mM for N-(3-cyano-4,5,6,6a-tetrahydro-3aH-cyclopenta[b]thiophen-2-yl)-2-[[3-(dimethylamino)propyl]amino]-5-(morpholin-4-ylsulfonyl)benzamide
Names used: MurF

Baum, E.Z.; Crespo-Carbone, S.M.; Foleno, B.D.; Simon, L.D.; Guillemont, J.; Macielag, M.; Bush, K. MurF inhibitors with antibacterial activity: effect on muropeptide levels (2009), Antimicrob. Agents Chemother., 53, 3240-3247.
Organisms: Escherichia coli
Inhibitors (-): (2R,4R)-4-(3,7-dimethoxynaphthalen-2-yl)-1-(dimethylamino)-3,4-diphenylbutan-2-ol (modest activity against lipopolysaccharide-defective Escherichia coli and wild-type Escherichia coli rendered permeable with polymyxin B nonapeptide. Treatment of lipopolysaccharide-defective Escherichia coli cells with >2fold minimal inhibitory concentrations of DQ1 results in a 75-fold-greater accumulation of the MurF substrate compared to the control, a 70% decline in the amount of the MurF product, and eventual cell lysis, consistent with the inhibition of MurF within bacteria); (2S,4R)-4-(3,7-dimethoxynaphthalen-2-yl)-1-(dimethylamino)-3,4-diphenylbutan-2-ol (additionally active against Gram-positive bacteria, including methicillin-susceptible and -resistant Staphylococcus aureus isolates and vancomycin-susceptible and -resistant Enterococcus faecalis and Enterococcus faecium isolates)
IC50: 0.024 mM for (2R,4R)-4-(3,7-dimethoxynaphthalen-2-yl)-1-(dimethylamino)-3,4-diphenylbutan-2-ol

Sova, M.; Kovac, A.; Turk, S.; Hrast, M.; Blanot, D.; Gobec, S. Phosphorylated hydroxyethylamines as novel inhibitors of the bacterial cell wall biosynthesis enzymes MurC to MurF (2009), Bioorg. Chem., 37, 217-222.
Organisms: Escherichia coli
Substrates and products: ATP + UDP-N-acetylmuramoyl-L-alanyl-gamma-D-glutamyl-diaminopimelic acid + D-alanyl-D-alanine -> ADP + phosphate + UDP-N-acetylmuramoyl-L-alanyl-gamma-D-glutamyl-diaminopimeloyl-D-alanyl-D-alanine
Inhibitors (-): 1-[[(4-trifluoromethylphenyl)sulfonyl]amino]-3-(morpholin-4-yl)propan-2-yl dihydrogen phosphate
IC50: 0.15 mM for 1-[[(4-trifluoromethylphenyl)sulfonyl]amino]-3-(morpholin-4-yl)propan-2-yl dihydrogen phosphate (pH 8.0)

Turk, S.; Kovac, A.; Boniface, A.; Bostock, J.M.; Chopra, I.; Blanot, D.; Gobec, S. Discovery of new inhibitors of the bacterial peptidoglycan biosynthesis enzymes MurD and MurF by structure-based virtual screening (2009), Bioorg. Med. Chem., 17, 1884-1889.
Organisms: Escherichia coli
Substrates and products: ATP + UDP-N-acetylmuramoyl-L-alanyl-gamma-D-glutamyl-diaminopimelic acid + D-alanyl-D-alanine -> ADP + phosphate + UDP-N-acetylmuramoyl-L-alanyl-gamma-D-glutamyl-diaminopimeloyl-D-alanyl-D-alanine
Inhibitors (-): 4-[(pentachlorobenzyl)sulfanyl]-6-sulfanyl-1,3,5-triazin-2-ol (i.e. NSC 209931, inhibitor identified by structure-based virtual screening)
IC50: 0.063 mM for 4-[(pentachlorobenzyl)sulfanyl]-6-sulfanyl-1,3,5-triazin-2-ol (pH 8.0, 37°C)

An, Y.J.; Jeong, C.S.; Yu, J.H.; Chung, K.M.; Cha, S.S. Purification, crystallization and preliminary X-ray crystallographic analysis of the UDP-N-acetylmuramoyl-tripeptide-D-alanyl-D-alanine ligase (MurF) from Acinetobacter baumannii (2014), Acta Crystallogr. Sect. F, 70, 976-978 .
Organisms: Acinetobacter baumannii, Acinetobacter baumannii AB307-0294
Protein: A0A0J9X1Z8 [Acinetobacter baumannii, Acinetobacter baumannii AB307-0294]
Natural substrates and products: ATP + UDP-N-acetylmuramoyl-L-alanyl-gamma-D-glutamyl-L-lysine + D-alanyl-D-alanine -> ADP + phosphate + UDP-N-acetylmuramoyl-L-alanyl-gamma-D-glutamyl-L-lysyl-D-alanyl-D-alanine [Acinetobacter baumannii, Acinetobacter baumannii AB307-0294]
Cofactors: ATP [Acinetobacter baumannii]
Metals and ions: Mg2+ (required) [Acinetobacter baumannii]
Function: metabolism (MurF is the enzyme responsible for the last step in the biosynthesis of UDP-N-acetylmuramyl-pentapeptide, the monomeric precursor of peptidoglycan) [Acinetobacter baumannii]; physiological function (MurF is the enzyme responsible for the last step in the biosynthesis of UDP-N-acetylmuramyl-pentapeptide, the monomeric precursor of peptidoglycan. MurF catalyzes the addition of D-Ala-D-Ala dipeptide to UDP-N-acetylmuramyl-tripeptide [UDPMurNAc-L-Ala-gamma-D-Glu-m-DAP(or L-Lys)] in an ATP-dependent manner. The gamma-phosphate of ATP is transferred to the C-terminal carboxylate of UDP-N-acetylmuramyl-tripeptide to form an acyl phosphate intermediate, which is subsequently attacked by the amino group of the incoming dipeptide to form a peptide bond in a non-ribosomal fashion) [Acinetobacter baumannii]
Localisation: cytosol [Acinetobacter baumannii]
Subunits: x * 50000, about, recombinant His-tagged enzyme, SDS-PAGE [Acinetobacter baumannii]
Crystal structure: purified MurF in complex with ATP, microbatch crystallization method, mixing of 0.002 ml of 15 mg/ml protein in 150 mM NaCl, 20 mM HEPES, pH 7.4, and 1 mM DTT, with 0.002 ml of reservoir solution containing 0.1 M sodium citratecitric acid pH 5.5, 20% PEG 3000, 22°C, X-ray diffraction structure determination and analysis at 1.90 A resolution [Acinetobacter baumannii]
Cloning: gene murF, recombinant expression of His-tagged selenomethionine-substituted enzyme in Escherichia coli strain B834(DE3) [Acinetobacter baumannii]
Purification: recombinant His-tagged enzyme from Escherichia coli strain B834(DE3) by nickel affinity chromatography, gel filtration, and ultrafiltration [Acinetobacter baumannii]
Names used: AbMurF [Acinetobacter baumannii]; ATP-dependent UDP-N-acetylmuramoyl-tripeptide-D-alanyl-D-alanine ligase [Acinetobacter baumannii]; MurF [Acinetobacter baumannii]

Cha, S.S.; An, Y.J.; Jeong, C.S.; Yu, J.H.; Chung, K.M. ATP-binding mode including a carbamoylated lysine and two Mg(2+) ions, and substrate-binding mode in Acinetobacter baumannii MurF (2014), Biochem. Biophys. Res. Commun., 450, 1045-1050 .
Organisms: Acinetobacter baumannii, Acinetobacter baumannii AB307-0294
Protein: A0A0J9X1Z8 [Acinetobacter baumannii, Acinetobacter baumannii AB307-0294]
Natural substrates and products: ATP + UDP-N-acetylmuramoyl-L-alanyl-gamma-D-glutamyl-L-lysine + D-alanyl-D-alanine -> ADP + phosphate + UDP-N-acetylmuramoyl-L-alanyl-gamma-D-glutamyl-L-lysyl-D-alanyl-D-alanine [Acinetobacter baumannii, Acinetobacter baumannii AB307-0294]
Substrates and products: ATP + UDP-N-acetylmuramoyl-L-alanyl-gamma-D-glutamyl-L-lysine + D-alanyl-D-alanine -> ADP + phosphate + UDP-N-acetylmuramoyl-L-alanyl-gamma-D-glutamyl-L-lysyl-D-alanyl-D-alanine (ATP and UDP binding mode analysis, overview) [Acinetobacter baumannii, Acinetobacter baumannii AB307-0294]; the ATP-binding mode revealed by the crystal structure of the MurF-ATP complex confirms that a carbamoylated lysine and two Mg2+ ions are required for enzyme activity of MurF. UDP-MurF interactions are observed in the crystal structure of the MurF-ATP-UDP complex, depicting the characteristic substrate-binding mode of MurF. Structure-function analysis, overview [Acinetobacter baumannii, Acinetobacter baumannii AB307-0294]
Cofactors: ATP (the ATP-binding mode revealed by the crystal structure of the MurF-ATP complex confirms that a carbamoylated lysine and two Mg2+ ions are required for enzyme activity of MurF) [Acinetobacter baumannii]
Metals and ions: Mg2+ (required, the ATP-binding mode revealed by the crystal structure of the MurF-ATP complex confirms that a carbamoylated lysine and two Mg2+ ions are required for enzyme activity of MurF) [Acinetobacter baumannii]
Function: physiological function (MurF adds D-Ala-D-Ala dipeptide to UDP-N-acetylmuramyl-L-Ala-c-D-Glu-m-DAP (or L-Lys) in an ATP-dependent manner, which is the last step in the biosynthesis of monomeric precursor of peptidoglycan for bacterial cell wall synthesis) [Acinetobacter baumannii]
Localisation: cytosol [Acinetobacter baumannii]
Crystal structure: crystallization of two MurF-ATP complexes: the MurFATP complex and the MurF-ATP-UDP complex, trigonal crystals of Se-AbMurF with ATP are grown in a precipitant solution containing 20% w/v PEG 3000 and 0.1 M sodium citrate-citric acid, pH 5.5, crystals of the AbMurF-ATP-UDP complex are obtained by soaking experiments, trigonal crystals of the AbMurF-ATP complex isomorphous to those of the Se-AbMurF-ATP complex are grown in the mother liquor and are then transferred to a solution containing 20% glycerol, 20% PEG 3000, 0.1 M sodium citrate-citric acid, pH 5.5, and 15 mM UDP, 25 min soaking, monoclinic crystals of the AbMurF-ATP complex are grown in a precipitant solution containing 24% PEG 4000, 0.08 M Tris-HCl, pH 8.5, 0.16 M MgCl2, and 20% glycerol by the micro-batch crystallization method at 22°C, X-ray diffraction structure determination and analysis at 1.8-2.8 A resolution [Acinetobacter baumannii]
Cloning: gene murF, recombinant expression of His-tagged selenomethionine-substituted enzyme in Escherichia coli strain B834(DE3) [Acinetobacter baumannii]
Purification: recombinant His-tagged enzyme from Escherichia coli strain B834(DE3) by nickel affinity chromatography, gel filtration, and ultrafiltration [Acinetobacter baumannii]
Application: drug development (AbMurF is a target for the structure-based development of inhibitors to treat Acinetobacter baumannii infections) [Acinetobacter baumannii]
Names used: AbMurF [Acinetobacter baumannii]; MurF [Acinetobacter baumannii]